Type: natural product

Targets:
1. TRPA1 [Trpa1] (activator, agonist; pEC50 6.0; rat; PMID 38408345)
2. TRPM8 [Trpm8] (antagonist; pIC50 6.1; rat; PMID 38408345)

Ligand: phytocannabinoid 6 [PMID: 38408345]